Curated chemical-gene interactions, Comparative Toxicogenomics Database
Organism: Gallus gallus

The compound results in decreased expression of mRNA:
- ABHD13, ABHD5, ADH1C, ADH5, ADH6, AKR1B1, AKR1E2, ALDH1A1, ALDH3A2, ALDH4A1, ALDH8A1, ALDH9A1, ALPL, B3GNT2, B4GALT2, B4GALT4, B4GALT7, CYB5A, CYB5B, CYB5D2, CYB5R2, CYB5R4, CYCS, CYP1A1, CYP1A4, CYP27A1, CYP2AC1, CYP2C18, CYP2D6, CYP2U1, CYP3A7, CYP4A22, CYTB, DHRS13, DHRS4, DHRS7, DHRS7B, EPHX1L, EPHX2, GALE, GALNT7, GPX1, GPX3, GPX4, GSR, GSTA, GSTA3, GSTM2, GSTO1, GSTZ1, LNAT, METTL10, METTL11A, METTL15, METTL21A, METTL5, METTL9, MGST3, NAT8B, NAT8L, NAT9, NDST2, NDUFA1, NDUFA10, NDUFA2, NDUFA5, NDUFA8, NDUFA9, NDUFAB1, NDUFAF7, NDUFB1, NDUFB10, NDUFB3, NDUFB6, NDUFB8, NDUFB9, NDUFC2, NDUFS3, NDUFS5, NDUFS7, NDUFS8, NDUFV1, NQO1, NQO2, SULT, SULT1B1, SULT1E1, SULT6B1L, UGDH, UGP2, UXS1, VCPKMT (PMID 30102407)

The compound results in increased expression of mRNA:
- ABHD10, ABHD12, ABHD17B, ABHD2, ABHD6, AKR1A1, AKR1B10, ALDH1A2, ALDH1A3, ALDH3B1, ALPP, AOX1, B3GALT2, B3GALT6, B3GAT1, B3GLCT, B3GNT10, B3GNT5, B3GNT7, B3GNT9, B3GNTL1, B4GALT1, B4GALT5, CYBASC3, CYBRD1, CYP17A1, CYP1A5, CYP1B1, CYP20A1, CYP21A2, CYP27C1, CYP2AB4, CYP2C23A, CYP2J22, CYP2J24P, CYP2W1, CYP7B1, DHRS11, DHRS12, DHRS3, GALNT1, GALNT10, GALNT11, GALNT12, GALNT13, GALNT14, GALNT16, GALNT18, GALNT6, GALNTL6, GSS, GSTCD, MAOB, METTL13, METTL18, METTL22, METTL2A, METTL6, MGST2, NDST1, NDST3, NDUFAF1, NDUFAF2, NDUFAF4, NDUFB2, NDUFS1, NDUFV2, NDUFV3, NOX4, NSDHL, POR, SULT6B1, UGCG, UGGT1, UGGT2, UGT2A3, UGT8 (PMID 30102407)

Compound: Diethylnitrosamine (MeSH D004052)
